MNXR135093: R01235

Reaction: S-adenosyl-L-homocysteine (MNXM1102167) + hydrogen sulfide (MNXM1366460) = S-adenosyl-L-methionine (MNXM1363767) + a thiol (MNXM54)
Not balanced or not checked.
Compounds:
- S-adenosyl-L-homocysteine (MNXM1102167; chebi:57856), C14H20N6O5S, charge 0, SMILES NC1=NC=NC2=C1N=CN2[C@@H]1O[C@H](CSCC[C@H]([NH3+])C(=O)[O-])[C@@H](O)[C@H]1O
- hydrogen sulfide (MNXM1366460; chebi:29919), HS, charge -1, SMILES [H][S-]
- S-adenosyl-L-methionine (MNXM1363767; chebi:59789), C15H23N6O5S, charge 1, SMILES C[S+](CC[C@H]([NH3+])C(=O)[O-])C[C@H]1O[C@@H](N2C=NC3=C2N=CN=C3N)[C@H](O)[C@@H]1O
- a thiol (MNXM54; chebi:29256), H4S*, charge 0, SMILES [H]S[*]([H])([H])[H]
EC numbers: 2.1.1.9 (thiol S-methyltransferase)

The same reaction in each source database:
- ModelSEED rxn05943 (R01235): S-Adenosyl-L-methionine + Thiol = S-Adenosyl-homocysteine + H2S
